Enzyme: PRKAR2B (protein kinase cAMP-dependent type II regulatory subunit beta)
Organism: Homo sapiens
Source: iPTMnet

Substrates (phosphorylation sites) (2):
- LASP1 (LIM and SH3 protein 1): S146 (HPRD); S99 (HPRD); PMID 12571245, 17287340, 18077418, 18088087, 18212344, 18669648, 20068231, 20166139, 12432067
- PRKAR2B (protein kinase cAMP-dependent type II regulatory subunit beta): S114 (HPRD); PMID 19651622, 19664995, 20166139, 7479855
